Organism: Heloderma suspectum
Specific function: Venom protein that mimics the incretin hormone glucagon-like peptide 1 (GLP-1). It stimulates insulin synthesis and secretion, protects against beta-cell apoptosis in response to different insults, and promotes beta-cell proliferation. It also promotes satiety, reduces food intake, reduces fat deposition, reduces body weight and inhibits gastric emptying. Interacts with GLP-1 receptor (GLP1R). Induces hypotension that is mediated by relaxation of cardiac smooth muscle.
Domains: Hormone_2 (PF00123)

## Associated metabolites
Incretin

## Gene Ontology
Biological process: regulation of blood pressure
Cellular component: extracellular region
Molecular function: toxin activity; hormone activity

## References
PMID 19837656, PMID 8405712, PMID 9020121, PMID 9545315, PMID 16386282, PMID 21194543, PMID 25018644, PMID 11683627

Protein: Exendin-4 (UniProt P26349, HMDBP13662)